WNT7A: pathway-derived functional interactions
Reactome functional interaction network. Organism: Homo sapiens.

- WNT7A acts on [catalysis] CTNNB1, DVL1, DVL2, DVL3.
- WNT7A acts on and is inhibited (-) by [activation, inhibition, same complex, shared input] FZD1, FZD3.
- WNT7A is acted on by [activation] TMED5.
- WNT7A is acted on by [catalysis] PORCN.
- WNT7A is acted on by [expression control] CTCF, EP300, MAX, NFKB1, PAX5, SPI1, TCF12.
- WNT7A is functionally linked, without direction, to [same complex, shared input] FZD10, FZD2, FZD4, FZD5, FZD6, FZD7, FZD8, FZD9, LRP5, LRP6, WLS.
- WNT7A is inhibited by (-) [inhibition] CER1, SFRP4.